Organism: Sulfurimonas denitrificans (strain ATCC 33889 / DSM 1251) (Thiomicrospira denitrificans (strain ATCC 33889 / DSM 1251))

Sub-pathway: chorismate from D-erythrose 4-phosphate and phosphoenolpyruvate
Step 2 of 7: 3-dehydroquinate synthase, gene aroB (Suden_1020), UniProt Q30RT3, EC 4.2.3.4
  7-phospho-2-dehydro-3-deoxy-D-arabino-heptonate = 3-dehydroquinate + phosphate [RHEA:21968]
  Cofactors: Co(2+), Zn(2+), NAD(+)
  Location: Cytoplasm
  Evidence for the pathway: by sequence model
Step 3 of 7: 3-dehydroquinate dehydratase, gene aroQ (Suden_0687), UniProt Q30SR5, EC 4.2.1.10
  3-dehydroquinate = 3-dehydroshikimate + H2O [RHEA:21096]
  Evidence for the pathway: by sequence model
Step 6 of 7: 3-phosphoshikimate 1-carboxyvinyltransferase, gene aroA (Suden_0871), UniProt Q30S82, EC 2.5.1.19
  3-phosphoshikimate + phosphoenolpyruvate => 5-O-(1-carboxyvinyl)-3-phosphoshikimate + phosphate [RHEA:21256]
  Location: Cytoplasm
  Evidence for the pathway: by sequence model
Step 7 of 7: Chorismate synthase, gene aroC (Suden_2023), UniProt Q30NY4, EC 4.2.3.5
  5-O-(1-carboxyvinyl)-3-phosphoshikimate = chorismate + phosphate [RHEA:21020]
  Cofactors: FMNH2
  Function: Catalyzes the anti-1,4-elimination of the C-3 phosphate and the C-6 proR hydrogen from 5-enolpyruvylshikimate-3-phosphate (EPSP) to yield chorismate, which is the branch point compound that serves as the starting substrate for the three terminal pathways of aromatic amino acid biosynthesis. This reaction introduces a second double bond into the aromatic ring system.
  Evidence for the pathway: by sequence model

Pathway: chorismate biosynthesis (metabolic intermediate biosynthesis) in Sulfurimonas denitrificans (strain ATCC 33889 / DSM 1251) (Thiomicrospira denitrificans (strain ATCC 33889 / DSM 1251)).
